# Mutation-activated MET to RAS-ERK signaling pathway
KEGG network element N01062, Homo sapiens
Type: Variant

[Definition]
MET* -> GRB2 -> SOS -> RAS -> RAF -> MEK -> ERK

[Steps]
Step 1: MET* activates GRB2.
Step 2: GRB2 activates SOS (SOS1, SOS2).
Step 3: SOS activates RAS (HRAS, KRAS, NRAS).
Step 4: RAS activates RAF (ARAF, BRAF, RAF1).
Step 5: RAF activates MEK (MAP2K1, MAP2K2).
Step 6: MEK activates ERK (MAPK1, MAPK3).

[Variants]
- 4233v4 (MET*)  MET exon 14 skipping

[Genes]
- MET; MET proto-oncogene, receptor tyrosine kinase (GeneID 4233)
- GRB2; growth factor receptor bound protein 2 (GeneID 2885)
- SOS1; SOS Ras/Rac guanine nucleotide exchange factor 1 (GeneID 6654)
- SOS2; SOS Ras/Rho guanine nucleotide exchange factor 2 (GeneID 6655)
- HRAS; HRas proto-oncogene, GTPase (GeneID 3265)
- KRAS; KRAS proto-oncogene, GTPase (GeneID 3845)
- NRAS; NRAS proto-oncogene, GTPase (GeneID 4893)
- ARAF; A-Raf proto-oncogene, serine/threonine kinase (GeneID 369)
- BRAF; B-Raf proto-oncogene, serine/threonine kinase (GeneID 673)
- RAF1; Raf-1 proto-oncogene, serine/threonine kinase (GeneID 5894)
- MAP2K1; mitogen-activated protein kinase kinase 1 (GeneID 5604)
- MAP2K2; mitogen-activated protein kinase kinase 2 (GeneID 5605)
- MAPK1; mitogen-activated protein kinase 1 (GeneID 5594)
- MAPK3; mitogen-activated protein kinase 3 (GeneID 5595)

[Network maps]
- Non-small cell lung cancer (nt06266)
- ERK signaling (cancer) (nt06210)

[Pathways]
- Non-small cell lung cancer (hsa05223)

[Diseases]
- Non-small cell lung cancer (H00014)

[References]
- Sundar R et al. Imprecision in the Era of Precision Medicine in Non-Small Cell Lung Cancer. Front Med (Lausanne) 4:39 (2017) doi:10.3389/fmed.2017.00039
- Frampton GM et al. Activation of MET via diverse exon 14 splicing alterations occurs in multiple tumor types and confers clinical sensitivity to MET inhibitors. Cancer Discov 5:850-9 (2015) doi:10.1158/2159-8290.CD-15-0285
- Lee GD et al. MET Exon 14 Skipping Mutations in Lung Adenocarcinoma: Clinicopathologic Implications and Prognostic Values. J Thorac Oncol 12:1233-1246 (2017) doi:10.1016/j.jtho.2017.04.031
- Drilon A et al. Targeting MET in Lung Cancer: Will Expectations Finally Be MET? J Thorac Oncol 12:15-26 (2017) doi:10.1016/j.jtho.2016.10.014
- Organ SL and Tsao MS. An overview of the c-MET signaling pathway. Ther Adv Med Oncol 3:S7-S19 (2011) doi:10.1177/1758834011422556
